Pggt1b, protein geranylgeranyltransferase type I, beta subunit (Mus musculus)
============================================================

Lipid-related gene in the LIPID MAPS Proteome Database (LMP005942). Gene ID 225467. UniProt Q8BUY9.

Synonyms: 2010207C17Rik; 2610100E13; AI451237; AI551093; BGG1; GGT1
Alternate names: geranylgeranyl transferase type-1 subunit beta; GGTase-I-beta; geranylgeranyl transferase type I subunit beta; type I protein geranyl-geranyltransferase subunit beta
Map Location: 18 C 18
EC Number: 2.5.1.59
Catalytic Activity: Geranylgeranyl diphosphate + protein-cysteine = S-geranylgeranyl-protein + diphosphate.
Cofactor: Name=Zn(2+); Xref=ChEBI:CHEBI:29105; Evidence={ECO:0000250}; Note=Binds 1 zinc ion per subunit. {ECO:0000250};
Function: Catalyzes the transfer of a geranyl-geranyl moiety from geranyl-geranyl pyrophosphate to a cysteine at the fourth position from the C-terminus of proteins having the C-terminal sequence Cys-aliphatic-aliphatic-X. Known substrates include RAC1, RAC2, RAP1A and RAP1B (By similarity). {ECO:0000250}.
Similarity: Belongs to the protein prenyltransferase subunit beta family. {ECO:0000305}.
Similarity: Contains 4 PFTB repeats. {ECO:0000305}.
Subunit: Heterodimer of FNTA and PGGT1B. PGGT1B mediates interaction with substrate peptides (By similarity). {ECO:0000250}.
GO function: CAAX-protein geranylgeranyltransferase activity (ISS); protein geranylgeranyltransferase activity (ISS); zinc ion binding (ISS)
GO process: negative regulation of nitric-oxide synthase biosynthetic process (IEA); positive regulation of cell cycle (IEA); positive regulation of cell proliferation (IEA); protein geranylgeranylation (ISS); response to cytokine (IEA)
GO component: CAAX-protein geranylgeranyltransferase complex (ISS)
Domains: Prenyltransferase/squalene oxidase; Terpenoid cyclases/protein prenyltransferase alpha-alpha toroid